N(omega)-Methyl-L-arginine + NADH + H+ + Oxygen <=> N(delta)-Hydroxy-N(omega)-methyl-L-arginine + NAD+ + H2O
KEGG reaction R12922

[Equation]
N(omega)-Methyl-L-arginine + NADH + H+ + Oxygen <=> N(delta)-Hydroxy-N(omega)-methyl-L-arginine + NAD+ + H2O

[Compounds]
- H2O (C00001, H2O)
- NAD+ (C00003, C21H28N7O14P2)
- NADH (C00004, C21H29N7O14P2)
- Oxygen (C00007, O2)
- H+ (C00080, H)
- N(omega)-Methyl-L-arginine (C03884, C7H16N4O2)
- N(delta)-Hydroxy-N(omega)-methyl-L-arginine (C22419)

[Enzymes]
- nitrosourea synthase (EC 1.14.13.250)

[Comment]
- the first step of three-step reaction (see R12921, R12922+R12923+R12924)

[Cross-references]
- RHEA: 69059
